Candidate Homo sapiens genes, from OCR of the figure and alias matching: NDUFA13, IRS1, IRS2

Caption: Schematic representation of mechanisms underlying crosstalk between Wnt/β-catenin signaling and insulin signaling via Irs1 during hepatocarcinogenesis. Wnt/β-catenin signaling is activated during hepatocarcinogenesis due to somatic mutations of various genes related to Wnt/β-catenin signaling. Activated Wnt/β-catenin signaling upregulates Irs1 gene and protein expression. Upregulated Irs1, but not Irs2, enhances insulin signaling including Akt pathway and promotes the progression of HCC.
Paper: Role of insulin receptor substrates in the progression of hepatocellular carcinoma. Yoshitaka Sakurai, et al. Sci Rep. 2017;7:5387. PMC5511151, Figure 7
Pathway figure: Mechanisms underlying crosstalk between Wnt/Beta-catenin signaling and insulin signaling via Irs1 during hepatocarcinogenesis
